2-hydroxy-4-[(1E)-3-oxoprop-1-en-1-yl]-2H-pyran-6-carboxylate (cpd31710) in ModelSEED biochemistry

formula C9H7O5, charge -1, mass 195.151; SMILES O=C/C=C/C1=CC(O)OC(C(=O)[O-])=C1; InChIKey RBVIYJGRPOEJCS-OWOJBTEDSA-M

MetaCyc CPD-18127

Formed in:
- (2E,4Z,5E)-2-hydroxy-7-oxo-(2-oxoethylidene)hepta-2,5-dienoate => 2-hydroxy-4-[(1E)-3-oxoprop-1-en-1-yl]-2H-pyran-6-carboxylate (rxn44432)
Consumed in:
- O2 + 2-hydroxy-4-[(1E)-3-oxoprop-1-en-1-yl]-2H-pyran-6-carboxylate => H2O2 + arabidopaldehyde (rxn45104)